Pathway: L-threonine biosynthesis
Organism: Saccharolobus islandicus (strain M.16.27) (Sulfolobus islandicus)

Class: Amino-acid biosynthesis

Sub-pathway: L-threonine from L-aspartate
Step 4 of 5: Homoserine kinase, gene thrB (M1627_0164), UniProt C3N0N3, EC 2.7.1.39
  L-homoserine + ATP = O-phospho-L-homoserine + ADP + H(+) [RHEA:13985]
  Location: Cytoplasm
  Function: Catalyzes the ATP-dependent phosphorylation of L-homoserine to L-homoserine phosphate.
  Evidence for the pathway: by sequence model
